Relations of Homo sapiens N(6),N(6),N(6)-trimethyl-L-lysine in Recon X, through Pathway Commons
Pathway Commons derived these pairs by rule from the database's reactions. Any PMIDs belong to those reactions, and may not test the pair.

N(6),N(6),N(6)-trimethyl-L-lysine is produced from Protein N6,N6,N6-trimethyl-L-lysine.
N(6),N(6),N(6)-trimethyl-L-lysine is used to produce 3-hydroxy-N(6),N(6),N(6)-trimethyl-L-lysine [PMID 627563, 11431483, 11802770]; succinate(2-) [PMID 627563, 11431483, 11802770].
N(6),N(6),N(6)-trimethyl-L-lysine reacts with 2-oxoglutarate(2-) [PMID 627563, 11431483, 11802770].